CMP-3-deoxy-D-manno-octulosonate biosynthesis in Xanthomonas oryzae pv. oryzae (strain KACC10331 / KXO85)

Class: Nucleotide-sugar biosynthesis

Sub-pathway: CMP-3-deoxy-D-manno-octulosonate from 3-deoxy-D-manno-octulosonate and CTP
Step 1 of 1: 3-deoxy-manno-octulosonate cytidylyltransferase, gene kdsB (XOO2295), UniProt Q5H0H2, EC 2.7.7.38
  3-deoxy-alpha-D-manno-oct-2-ulosonate + CTP = CMP-3-deoxy-beta-D-manno-octulosonate + diphosphate [RHEA:23448]
  Location: Cytoplasm
  Evidence for the pathway: by sequence model
